Curated chemical-gene interactions, Comparative Toxicogenomics Database
Organism: Homo sapiens

Interactions in context:
- AKR1B1 protein affects the reduction of the compound (PMID 11306073)
- AKR1B1 protein results in increased reduction of the compound (PMID 9890881)
- ALDH3A1 protein affects the metabolism of the compound (PMID 11306050)
- ALDH3A1 protein results in decreased susceptibility to the compound (PMID 11306050)
- ALDH3B1 protein results in decreased susceptibility to the compound (PMID 20699116)

Compound: 2-octenal (MeSH C057348)
